Organism: Mus musculus
Source: iPTMnet
Note: the organism is that of the substrates

Substrates (phosphorylation sites) (1):
- Mapk11 (mitogen-activated protein kinase 11): T180 (UniProt); Y182 (UniProt); PMID 20004242

Enzyme: MAP2K6
